# FMN regulon

Organism: Reinekea sp. MED297
Source: RegPrecise 3
Regulator type: RNA regulatory element
Size: 1 genes in 1 operons
Method: comparative genomics reconstruction; positions are relative to the first gene's start codon

Regulated operons:
Operon emrE
  Element: GTTGTTTTTGTCAGG... at -323 (score 25.1)
  emrE (MED297_12482): Multidrug resistance efflux transporter EmrE

Biological process: Riboflavin biosynthesis
Effector: Flavin mononucleotide
Regulator family: RF00050
Regulog: FMN - Oceanospirillales/Alteromonadales
